Glycerol degradation via glycerol kinase pathway in Staphylococcus aureus (strain MRSA252)

Class: Polyol metabolism

Sub-pathway: sn-glycerol 3-phosphate from glycerol
Step 1 of 1: Glycerol kinase, gene glpK (SAR1275), UniProt Q6GHD5, EC 2.7.1.30
  glycerol + ATP = sn-glycerol 3-phosphate + ADP + H(+) [RHEA:21644]
  Regulation: Activated by phosphorylation and inhibited by fructose 1,6-bisphosphate (FBP).
  Evidence for the pathway: by sequence model

Sub-pathway: glycerone phosphate from sn-glycerol 3-phosphate (aerobic route)
Step 1 of 1: Aerobic glycerol-3-phosphate dehydrogenase, gene glpD (SAR1276), UniProt Q6GHD4, EC 1.1.5.3
  a quinone + sn-glycerol 3-phosphate = dihydroxyacetone phosphate + a quinol [RHEA:18977]
  Cofactors: FAD
  Location: Cytoplasm
